beta-Naphthoflavone
Anguilla anguilla, Comparative Toxicogenomics Database, MeSH D019324

Beta-Naphthoflavone results in increased activity of protein:
- CAT (PMID 16784884)

Interactions in context:
- [beta-Naphthoflavone co-treated with Copper] results in decreased activity of CAT protein (PMID 16735051)
- Chromium inhibits the reaction [beta-Naphthoflavone results in increased activity of CAT protein] (PMID 16784884)
- Potassium Dichromate inhibits the reaction [beta-Naphthoflavone results in increased activity of CAT protein] (PMID 16784884)
- [beta-Naphthoflavone co-treated with Copper] results in decreased activity of GSR protein (PMID 16735051)
